Candidate Homo sapiens genes, from OCR of the figure and alias matching: FGB, TGFB3, FGA, SMAD1, FGG, SMAD2, SMAD3, TGFB2, TGFB1, SMAD6, SMAD5, SMAD4, SMAD7, SMAD9

Caption: Proposed model for the role of fibrinogen-bound latent TGF-β activated by reactive astrocytes after injury. In the uninjured CNS, fibrinogen-bound latent TGF-β circulates within the blood stream. BBB disruption or vascular rupture after trauma leads to leakage of fibrinogen-bound latent TGF-β into the CNS. Fibrinogen-bound latent TGF-β interacts with local perivascular astrocytes, leading to active TGF-β formation, which induces reactive astrocytosis by regulating the TGF-β/Smad signaling pathway, resulting in scar formation. Local provisional fibrin matrix thus functions as a primary astrocyte activation signal initiating scar formation in the CNS by regulating the bioavailability of active TGF-β at sites of vascular damage.
Paper: Fibrinogen Triggers Astrocyte Scar Formation by Promoting the Availability of Active TGF-β after Vascular Damage. Christian Schachtrup, et al. J Neurosci. 2010 Apr 28;30(17):5843-5854. PMC2871011, F9
Pathway figure: Fibrinogen-bound latent TGFB activated by reactive astrocytes after injury
